Pathway figure: Genome-wide Meta-analysis Reveals New Gene Signatures and Potential Drug Targets of Hypertension
Paper: Genome-wide Meta-analysis Reveals New Gene Signatures and Potential Drug Targets of Hypertension. Fawad Ali, et al. ACS Omega. 2022 Jul 5;7(26):22754-22772. PMC9260904, F10
Possible Homo sapiens genes, matched automatically to the figure's text: ADM, EGFR, CEBPD, CLOCK, TNF, EDN1

Caption: Pathway analysis and molecular mechanisms in hypertension. The pathways have been mapped using KEGG and Wiki Pathways. Color codes are used to describe the reaction steps of the pathway model.
